(R,S)-reticuline 7-O-methyltransferase
Rhea reaction RHEA:10444

Enzyme classification: EC 2.1.1.291, (R,S)-reticuline 7-O-methyltransferase
Equation: (S)-reticuline + S-adenosyl-L-methionine = (S)-laudanine + S-adenosyl-L-homocysteine + H(+)
Left side:
- (S)-reticuline [(S)-reticulinium(1+)]: CHEBI:57873; formula C19H24NO4, charge 1; SMILES COc1ccc(C[C@H]2c3cc(O)c(OC)cc3CC[NH+]2C)cc1O
- S-adenosyl-L-methionine [S-adenosyl-L-methionine zwitterion]: CHEBI:59789; formula C15H23N6O5S, charge 1; SMILES C[S+](CC[C@H]([NH3+])C(=O)[O-])C[C@H]1O[C@@H](n2cnc3c(N)ncnc32)[C@H](O)[C@@H]1O
Right side:
- (S)-laudanine [(S)-laudanine(1+)]: CHEBI:75999; formula C20H26NO4, charge 1; SMILES COc1ccc(C[C@H]2c3cc(OC)c(OC)cc3CC[NH+]2C)cc1O
- S-adenosyl-L-homocysteine [S-adenosyl-L-homocysteine zwitterion]: CHEBI:57856; formula C14H20N6O5S, charge 0; SMILES Nc1ncnc2c1ncn2[C@@H]1O[C@H](CSCC[C@H]([NH3+])C(=O)[O-])[C@@H](O)[C@H]1O
- H(+) [hydron]: CHEBI:15378; formula H, charge 1; SMILES [H+]
Reaction SMILES (left to right): COC1=CC=C(C[C@H]2C3=C(C=C(OC)C(O)=C3)CC[NH+]2C)C=C1O.C[S+](CC[C@H]([NH3+])C(=O)[O-])C[C@H]1O[C@@H](N2C=NC3=C2N=CN=C3N)[C@H](O)[C@@H]1O>>COC1=CC=C(C[C@H]2C3=C(C=C(OC)C(OC)=C3)CC[NH+]2C)C=C1O.NC1=NC=NC2=C1N=CN2[C@@H]1O[C@H](CSCC[C@H]([NH3+])C(=O)[O-])[C@@H](O)[C@H]1O.[H+]
Status: approved, chemically balanced.
Gene Ontology function: GO:0102917 (R,S)-reticuline 7-O-methyltransferase activity
Cross-references: MetaCyc RXN-8700; KEGG R08787

Enzymes curated in Swiss-Prot (2 proteins, 2 organisms):
- Carapichea ipecacuanha (Ipecac) (Callicocca ipecacuanha): OMT3, 3-O-methylredipecamine 2-O-methyltransferase IpeOMT3 (D3KYA0; physiological direction left-to-right; experimental; PMID:20061395)
- Papaver somniferum (Opium poppy): 7OMT, (R,S)-reticuline 7-O-methyltransferase (Q6WUC2; experimental; PMID:14675446)

Literature: PMID:14675446, PMID:15353584
